Activation, NR1H4 leads to Activation, PPARα
Key event relationship 534, AOP-Wiki
Upstream event: Activation, NR1H4
Downstream event: Activation, PPARα

Part of:
- NFE2L2/FXR activation leading to hepatic steatosis (AOP 61)